MNXR153330: Deoxyguanosine kinase

Reaction: H(+) + ADP + dGMP = ATP + 2'-deoxyguanosine
Mass and charge balanced.
Compounds:
- H(+) (MNXM1; mnx:PROTON), H, charge 1, SMILES [H+]
- ADP (MNXM40333; chebi:456216), C10H12N5O10P2, charge -3, SMILES NC1=NC=NC2=C1N=CN2[C@@H]1O[C@H](COP(=O)([O-])OP(=O)([O-])[O-])[C@@H](O)[C@H]1O
- dGMP (MNXM736654; chebi:57673), C10H12N5O7P, charge -2, SMILES NC1=NC2=C(N=CN2[C@H]2C[C@H](O)[C@@H](COP(=O)([O-])[O-])O2)C(=O)N1
- ATP (MNXM3; chebi:30616), C10H12N5O13P3, charge -4, SMILES NC1=NC=NC2=C1N=CN2[C@@H]1O[C@H](COP(=O)([O-])OP(=O)([O-])OP(=O)([O-])[O-])[C@@H](O)[C@H]1O
- 2'-deoxyguanosine (MNXM647; chebi:17172), C10H13N5O4, charge 0, SMILES NC1=NC2=C(N=CN2[C@H]2C[C@H](O)[C@@H](CO)O2)C(=O)N1
EC numbers: 2.7.1.113 (deoxyguanosine kinase); 2.7.1.145 (deoxynucleoside kinase); 2.7.1.20 (adenosine kinase); 2.7.1.74 (deoxycytidine kinase)

The same reaction in each source database:
- BiGG DGNSK (Deoxyguanosine kinase): ADP C10H12N5O10P2 + DGMP C10H12N5O7P + H+ = ATP C10H12N5O13P3 + Deoxyguanosine
- BiGG DGNSK_1 (ATP deoxyguanosine 5'-phosphotransferase): ADP C10H12N5O10P2 + DGMP C10H12N5O7P = ATP C10H12N5O13P3 + Deoxyguanosine
- BiGG DGNSKm (Deoxyguanosine kinase): ADP C10H12N5O10P2 + H+ + DGMP C10H12N5O7P = ATP C10H12N5O13P3 + Deoxyguanosine
- KEGG R01967 (ATP:deoxyguanosine 5'-phosphotransferase): ATP + Deoxyguanosine <=> ADP + dGMP
- MetaCyc DEOXYGUANOSINE-KINASE-RXN: 2'-deoxyguanosine + ATP => H+ + dGMP + ADP
- Rhea 19201: 2'-deoxyguanosine + ATP = dGMP + ADP + H(+)
- SABIO-RK 324: ATP + Deoxyguanosine = ADP + dGMP
- ModelSEED rxn01444 (ATP:deoxyguanosine 5'-phosphotransferase; (dihydroxypropoxymethyl)guanine kinase; 2'-deoxyguanosine kinase; NTP-deoxyguanosine 5'-phosphotransferase; R01967; deoxyguanosine kinase; deoxyguanosine kinase (phosphorylating)): ATP + Deoxyguanosine = ADP + H+ + dGMP
- VMH DGNSKm: ATP + Deoxyguanosine => h + ADP + dGMP
- VMH r0456: ATP + Deoxyguanosine => h + ADP + dGMP
